# beta-1,4-mannosyltransferase
KEGG ortholog K03842
Symbol: ALG1
EC: 2.4.1.142

Reactions catalysed:
GDP-D-mannose + N,N'-Chitobiosyldiphosphodolichol <=> GDP + G00003 (R05972)

Pathways:
N-Glycan biosynthesis (map00510)
Various types of N-glycan biosynthesis (map00513)
Metabolic pathways (map01100)

Modules:
N-glycan precursor biosynthesis (M00055)

Diseases:
Congenital disorders of glycosylation type I (H00118)

Functional classification:
KEGG Orthology (KO) > Brite Hierarchies > Protein families: metabolism > Glycosyltransferases
Enzymes > 2. Transferases > 2.4  Glycosyltransferases > 2.4.1  Hexosyltransferases > 2.4.1.142  chitobiosyldiphosphodolichol beta-mannosyltransferase
Glycosyltransferases > N-Glycan biosynthesis > Dol-linked oligosaccharide
Glycosyltransferase reactions [br08203.html] > Mannosyltransferase reactions

Genes in model organisms:
Homo sapiens (human): ALG1
Mus musculus (house mouse): Alg1
Drosophila melanogaster (fruit fly): Alg1
Caenorhabditis elegans (nematode): algn-1
Saccharomyces cerevisiae (budding yeast): ALG1
Arabidopsis thaliana (thale cress): AT1G16570
Rattus norvegicus (rat): Alg1
Danio rerio (zebrafish): alg1
Schizosaccharomyces pombe (fission yeast): alg1
Oryza sativa japonica (Japanese rice): 4331831, 4341323

Cross-references:
GO: 0004578
CAZy: GT33

References:
Takahashi T et al. Cloning of the human cDNA which can complement the defect of the yeast mannosyltransferase I-deficient mutant alg 1. Glycobiology 10:321-7 (2000) doi:10.1093/glycob/10.3.321
